Reaction: putrescine [side 1] + agmatine [side 2] = putrescine [side 2] + agmatine [side 1]
Mass and charge balanced. Transport between compartments.

The same reaction in each source database:
- BiGG: Agmatine [cytosol] + Putrescine [periplasm] = Putrescine [cytosol] + Agmatine [periplasm]

Names: Agmatine/putrescine antiporter (periplasm)

Source identifiers: BiGG AGMPTRCtpp
MetaNetX MNXR95553
